Isosakuranetin (cpd03162) in ModelSEED biochemistry

formula C16H14O5, charge 0, mass 286.0; SMILES COc1ccc([C@@H]2CC(=O)c3c(O)cc(O)cc3O2)cc1; InChIKey HMUJXQRRKBLVOO-AWEZNQCLSA-N

Synonyms: 4'-Methoxy-5,7-dihydroxyflavonone; 4'-Methylnaringenin; 4'-methoxy-5,7-dihydroxy flavanone; ponciretin

KEGG C05334; MetaCyc CPD-7080

Formed in:
- S-Adenosyl-L-methionine + Naringenin <=> S-Adenosyl-homocysteine + H+ + Isosakuranetin (rxn24435, EC 2.1.1.231)
- S-Adenosyl-L-methionine + Naringenin <=> S-Adenosyl-homocysteine + H+ + Isosakuranetin (rxn41286, EC 2.1.1.231)